1-deoxy-D-xylulose 5-phosphate biosynthesis in Aliivibrio fischeri (strain ATCC 700601 / ES114) (Vibrio fischeri)

Class: Metabolic intermediate biosynthesis

Sub-pathway: 1-deoxy-D-xylulose 5-phosphate from D-glyceraldehyde 3-phosphate and pyruvate
Step 1 of 1: 1-deoxy-D-xylulose-5-phosphate synthase, gene dxs (VF_0711), UniProt Q5E6Z0, EC 2.2.1.7
  D-glyceraldehyde 3-phosphate + pyruvate + H(+) = 1-deoxy-D-xylulose 5-phosphate + CO2 [RHEA:12605]
  Cofactors: Mg(2+), thiamine diphosphate
  Evidence for the pathway: by sequence model
